# TGFB3
Organism: Homo sapiens
Protein name: Transforming growth factor beta-3 proprotein

Ligands in cell-cell communication lists:
1. DCN (Decorin): listed by OmniPath ligrecextra; inhibition
2. EMILIN1 (EMILIN-1): listed by OmniPath ligrecextra; inhibition; PMID 21900405, 20519943, 17934056, 2190045, 14557817, 16474430
3. FMOD (Fibromodulin): listed by OmniPath ligrecextra; inhibition; PMID 8093006
4. FST (Follistatin): listed by OmniPath ligrecextra; stimulation
5. INHBA (Inhibin beta A chain): listed by OmniPath ligrecextra; inhibition
6. INHBB (Inhibin beta B chain): listed by OmniPath ligrecextra; inhibition
7. INHBC (Inhibin beta C chain): listed by OmniPath ligrecextra; inhibition
8. INHBE (Inhibin beta E chain): listed by OmniPath ligrecextra; inhibition
9. LEFTY1 (Left-right determination factor 1): listed by OmniPath ligrecextra; inhibition
10. LEFTY2 (Left-right determination factor 2): listed by OmniPath ligrecextra; inhibition
11. LTBP1 (Latent-transforming growth factor beta-binding protein 1): listed by OmniPath ligrecextra; inhibition
12. THBS1 (Thrombospondin-1): listed by OmniPath ligrecextra; stimulation; PMID 8349738, 22943793, 21900405